Reaction: GDP + G00074 = GDP-L-fucose + G00073
Not balanced or not checked.

The same reaction in each source database:
- ModelSEED: GDP-L-fucose + G00073 = GDP + G00074

Names: galactoside 2-alpha-L-fucosyltransferase / xyloglucan alpha-(1,2)-fucosyltransferase (FUT1) (FT1); R_R06041_c; type 1 galactoside alpha-(1,2)-fucosyltransferase
EC numbers: 2.4.1.69 (type 1 galactoside alpha-(1,2)-fucosyltransferase)
Source identifiers: ModelSEED rxn31297
MetaNetX MNXR179733
